MNXR131323: carboxylesterase

Reaction: 5'-L-Valyl-gemcitabine (MNXM166510) + H2O (WATER) = gemcitabine (MNXM18032) + L-valine (MNXM199)
Not balanced or not checked.
EC numbers: 3.1.1.1 (carboxylesterase)

The same reaction in each source database:
- SABIO-RK 12433: H2O + 5'-L-Valyl-gemcitabine = L-Valine + Gemcitabine
